Reaction: 7,8-Dihydroneopterin + Orthophosphate <=> Dihydroneopterin phosphate + H2O
KEGG reaction R04621

Equation
7,8-Dihydroneopterin + Orthophosphate <=> Dihydroneopterin phosphate + H2O

Compounds
- H2O (C00001, H2O)
- Orthophosphate (C00009, H3PO4)
- 7,8-Dihydroneopterin (C04874, C9H13N5O4)
- Dihydroneopterin phosphate (C05925, C9H14N5O7P)

Substrate-product pairs
- 7,8-Dihydroneopterin / Dihydroneopterin phosphate (RC00017)

Pathways
- Folate biosynthesis (map00790)
- Metabolic pathways (map01100)
- Biosynthesis of cofactors (map01240)

Modules
- Tetrahydrofolate biosynthesis, GTP => THF (M00126)
- Tetrahydrofolate biosynthesis, mediated by ribA and trpF, GTP => THF (M00840)

Enzymes
- (EC 3.6.1.-)

Cross-references
- RHEA: 25309
